MNXR166110: phosphatidylserine decarboxylase

Reaction: a 1,2-diacyl-sn-glycero-3-phospho-L-serine + H(+) = a 1,2-diacyl-sn-glycero-3-phosphoethanolamine + CO2
Mass and charge balanced.
Compounds:
- a 1,2-diacyl-sn-glycero-3-phospho-L-serine (MNXM1108038; chebi:57262), C8H11NO10P*2, charge -1, SMILES [*]C(=O)OC[C@H](COP(=O)([O-])OC[C@H]([NH3+])C(=O)[O-])OC([*])=O
- H(+) (MNXM1; mnx:PROTON), H, charge 1, SMILES [H+]
- a 1,2-diacyl-sn-glycero-3-phosphoethanolamine (MNXM1108118; chebi:64612), C7H12NO8P*2, charge 0, SMILES [*]C(=O)OC[C@H](COP(=O)([O-])OCC[NH3+])OC([*])=O
- CO2 (MNXM13; chebi:16526), CO2, charge 0, SMILES O=C=O
EC numbers: 4.1.1.65 (phosphatidylserine decarboxylase)

The same reaction in each source database:
- Rhea 20828: a 1,2-diacyl-sn-glycero-3-phospho-L-serine + H(+) = a 1,2-diacyl-sn-glycero-3-phosphoethanolamine + CO2
